RPC82 (SGD:S000006394)
Organism: Saccharomyces cerevisiae S288C
Type: Gene Ontology causal activity model

Annotated activities:
- RPC82 acts in tRNA transcription by RNA polymerase III [mutant phenotype: PMID 1406632]
Other statements:
- RPC82 (contributes to DNA-directed RNA polymerase activity) [direct assay: PMID 3905793]
- RPC82 (part of RNA polymerase III complex) [direct assay: PMID 3905793]